Metabolic pathway of glycerol and glucose bioconversion to butanol in Clostridium sp
Quantitative proteomic analysis to reveal expression differences for butanol production from glycerol and glucose by Clostridium sp. strain CT7. Yujia Jiang, et al. Microb Cell Fact. 2021;20:12. PMC7797090, F5

Metabolic pathway of glycerol and glucose bioconversion to butanol in Clostridium sp. strain CT7

Candidate Homo sapiens genes, from OCR of the figure and alias matching: GAPDH, HBD
